Organism: Mus musculus
Source: miRTarBase
Content: experimentally tested microRNA to target interactions; genes are those of the organism named

Weak evidence from HITS-CLIP聽, PMID 24038734 (1):
- Syt2 (synaptotagmin II)

microRNA: hsa-miR-7158-5p
